A lipid-related gene of Drosophila melanogaster (LIPID MAPS Proteome Database).

Catalytic Activity: Palmitoyl-CoA + [protein]-L-cysteine = [protein]-S-palmitoyl-L-cysteine + CoA.
Similarity: Belongs to the DHHC palmitoyltransferase family.
Similarity: Contains 1 DHHC-type zinc finger.
Similarity: Contains DHHC-type zinc finger.
GO function: protein-cysteine S-palmitoyltransferase activity (ISS); zinc ion binding (IEA)
GO process: protein palmitoylation (ISS)
GO component: endoplasmic reticulum (IDA); integral component of membrane (IEA)
Domains: Zinc finger, DHHC-type, palmitoyltransferase

The entry described above is CG17195, CG17195 gene product from transcript CG17195-RA (Drosophila melanogaster).